2,4-Dinitrophenol
organism not stated, Comparative Toxicogenomics Database, MeSH D019297

Effects on cell and tissue processes:
- NNMT protein inhibits the reaction [2,4-Dinitrophenol results in increased cell death], in Neurons, Cell Line, Tumor (PMID 23868305)
